One subsystem of iWFL_1372, a genome-scale metabolic model of Escherichia coli W: 14 reactions and 15 genes.

1. D-serine dehydrogenase
   Nicotinamide adenine dinucleotide phosphate + D-Serine <=> 2-Aminomalonate semialdehyde + H+ + Nicotinamide adenine dinucleotide phosphate - reduced  (cytosol)
   Genes: ydfG
   Rhea 30107, 30109; MetaNetX MNXR97797

2. L-serine dehydrogenase, EC 1.1.1.276
   Nicotinamide adenine dinucleotide phosphate + L-Serine <=> 2-Aminomalonate semialdehyde + H+ + Nicotinamide adenine dinucleotide phosphate - reduced  (cytosol)
   Genes: ydfG
   Rhea 21596, 21599; KEGG R06126; MetaNetX MNXR101242

3. Glycerate kinase, EC 2.7.1.31, 2.7.1.165
   ATP + (R)-Glycerate => D-Glycerate 2-phosphate + ADP + H+  (cytosol)
   Genes: garK
   Rhea 27380, 27378; KEGG R08572; MetaNetX MNXR100329

4. N-methyltryptophan oxidase, EC 1.5.3.2
   N-Methyltryptophan + H2O + O2 => Formaldehyde + Hydrogen peroxide + L-Tryptophan  (cytosol)
   Genes: solA
   Rhea 28009, 28008; MetaNetX MNXR101761

5. Phosphoglycerate dehydrogenase, EC 1.1.1.95
   3-Phospho-D-glycerate + Nicotinamide adenine dinucleotide => 3-Phosphohydroxypyruvate + H+ + Nicotinamide adenine dinucleotide - reduced  (cytosol)
   Genes: serA
   Rhea 12644, 12643; KEGG R01513; MetaNetX MNXR102527

6. Phosphoserine transaminase, EC 2.6.1.52
   3-Phosphohydroxypyruvate + L-Glutamate => 2-Oxoglutarate + O-Phospho-L-serine  (cytosol)
   Genes: serC
   Rhea 14331, 14329; KEGG R04173; MetaNetX MNXR103225

7. Phosphoserine phosphatase (L-serine), EC 3.1.3.3
   H2O + O-Phospho-L-serine => Phosphate + L-Serine  (cytosol)
   Genes: serB
   Rhea 21208, 21211; KEGG R00582; MetaNetX MNXR103260

8. Glycine hydroxymethyltransferase, reversible, EC 2.1.2.1
   L-Serine + 5,6,7,8-Tetrahydrofolate <=> Glycine + H2O + 5,10-Methylenetetrahydrofolate  (cytosol)
   Genes: glyA
   Rhea 15481, 15483; KEGG R00945; MetaNetX MNXR100142

9. Glycine C-acetyltransferase, EC 2.3.1.29, 2.3.1.37
   Acetyl-CoA + Glycine <=> L-2-Amino-3-oxobutanoate + Coenzyme A  (cytosol)
   Genes: kbl
   Rhea 20736, 20737; KEGG R00371; MetaNetX MNXR100313

10. L-serine deaminase, EC 4.3.1.15, 4.3.1.19, 4.3.1.17
   L-Serine => Ammonium + Pyruvate  (cytosol)
   Genes: tdcG or ilvA or sdaB or tnaA
   Rhea 19170, 19169; KEGG R00220, R00223; MetaNetX MNXR104339

11. Phospho-L-serine phosphatase (periplasmic), EC 3.1.3.3
   H2O + O-Phospho-L-serine => Phosphate + L-Serine  (periplasm)
   Genes: aphA
   Rhea 21208, 21211; KEGG R00582; MetaNetX MNXR103260

12. Sarcosine oxidase, EC 1.5.3.1
   H2O + O2 + Sarcosine => Formaldehyde + Glycine + Hydrogen peroxide  (cytosol)
   Genes: solA
   Rhea 13315, 13314; KEGG R00610; MetaNetX MNXR104272

13. D-serine deaminase, EC 4.3.1.18
   D-Serine => Ammonium + Pyruvate  (cytosol)
   Genes: dsdA
   Rhea 13980, 13979; KEGG R00221; MetaNetX MNXR104338

14. L-threonine dehydrogenase, EC 1.1.1.103
   Nicotinamide adenine dinucleotide + L-Threonine => L-2-Amino-3-oxobutanoate + H+ + Nicotinamide adenine dinucleotide - reduced  (cytosol)
   Genes: tdh
   Rhea 13161, 13164; KEGG R01465; MetaNetX MNXR103402

Genes: ydfG, glyA, kbl, garK, solA, serA, serC, serB, aphA, dsdA, tdcG, ilvA, sdaB, tnaA, tdh

Subsystem: Glycine and Serine Metabolism